MNXR115041: tRNA (Gm18) methyltransferase

Reaction: S-adenosyl-L-homocysteine + a 2'-O-methylguanosine18 in tRNA + H(+) = S-adenosyl-L-methionine + a guanosine18 in tRNA
Mass and charge balanced.
Compounds:
- S-adenosyl-L-homocysteine (MNXM1102167; chebi:57856), C14H20N6O5S, charge 0, SMILES NC1=NC=NC2=C1N=CN2[C@@H]1O[C@H](CSCC[C@H]([NH3+])C(=O)[O-])[C@@H](O)[C@H]1O
- a 2'-O-methylguanosine18 in tRNA (MNXM14315; metacycM:2-O-Methylguanosine18), C11H13N5O11P2*2, charge -2, SMILES [*]OP(=O)([O-])OC[C@H]1O[C@@H](N2C=NC3=C2N=C(N)NC3=O)[C@H](OC)[C@@H]1OP(=O)([O-])O[*]
- H(+) (MNXM1; mnx:PROTON), H, charge 1, SMILES [H+]
- S-adenosyl-L-methionine (MNXM1363767; chebi:59789), C15H23N6O5S, charge 1, SMILES C[S+](CC[C@H]([NH3+])C(=O)[O-])C[C@H]1O[C@@H](N2C=NC3=C2N=CN=C3N)[C@H](O)[C@@H]1O
- a guanosine18 in tRNA (MNXM22232; metacycM:tRNA-guanosine18), C10H11N5O11P2*2, charge -2, SMILES [*]OP(=O)([O-])OC[C@H]1O[C@@H](N2C=NC3=C2N=C(N)NC3=O)[C@H](O)[C@@H]1OP(=O)([O-])O[*]
EC numbers: 2.1.1.34 (tRNA (guanosine(18)-2'-O)-methyltransferase)

The same reaction in each source database:
- MetaCyc 2.1.1.34-RXN: S-adenosyl-L-methionine + a guanosine18 in tRNA => a 2'-O-methylguanosine18 in tRNA + S-adenosyl-L-homocysteine + H+
- ModelSEED rxn17420 (tRNA (Gm18) methyltransferase; 2.1.1.34-RXN.c; S-adenosyl-L-methionine:tRNA (guanosine18-2'-O)-methyltransferase; SpoU; TrmH; tRNA (Gm18) 2'-O-methyltransferase; tRNA (guanosine18-2'-O)-methyltransferase): S-Adenosyl-L-methionine + tRNA-guanosine18 = S-Adenosyl-homocysteine + H+ + 2-O-Methylguanosine18
